abietadienal:NAD+ oxidoreductase
KEGG reaction R06357

[Equation]
Abietal + H2O + NAD+ <=> Abietate + NADH + 2 H+

[Compounds]
H2O (C00001, H2O)
NAD+ (C00003, C21H28N7O14P2)
NADH (C00004, C21H29N7O14P2)
H+ (C00080, H)
Abietate (C06087, C20H30O2)
Abietal (C11887, C20H30O)

[Substrate-product pairs]
NAD+ / NADH (RC00001)
Abietate / Abietal (RC01563)

[Pathways]
Diterpenoid biosynthesis (map00904)
Metabolic pathways (map01100)
Biosynthesis of secondary metabolites (map01110)

[Enzymes]
abieta-7,13-dien-18-al dehydrogenase (EC 1.2.1.74)

[Cross-references]
RHEA: 26228
